# toxin CcdB
KEGG ortholog K19163
Symbol: ccdB

## Functional classification
- KEGG Orthology (KO) > Brite Hierarchies > Protein families: signaling and cellular processes > Prokaryotic defense system
- Prokaryotic defense system > Toxin-antitoxin system (TA system) > Type II TA system > CcdB-CcdA

## References
- Bernard P et al. Positive-selection vectors using the F plasmid ccdB killer gene. Gene 148:71-4 (1994) PMID:7926841
